Riboflavin biosynthesis in Escherichia coli (strain ATCC 8739 / DSM 1576 / NBRC 3972 / NCIMB 8545 / WDCM 00012 / Crooks)

Class: Cofactor biosynthesis

Sub-pathway: 2-hydroxy-3-oxobutyl phosphate from D-ribulose 5-phosphate
Step 1 of 1: 3,4-dihydroxy-2-butanone 4-phosphate synthase, gene ribB (EcolC_0656), UniProt B1ISB5, EC 4.1.99.12
  D-ribulose 5-phosphate = (2S)-2-hydroxy-3-oxobutyl phosphate + formate + H(+) [RHEA:18457]
  Cofactors: Mg(2+), Mn(2+)
  Evidence for the pathway: by sequence model

Sub-pathway: 5-amino-6-(D-ribitylamino)uracil from GTP
Step 1 of 4: GTP cyclohydrolase-2, gene ribA (EcolC_2349), UniProt B1ITH7, EC 3.5.4.25
  GTP + 4 H2O = 2,5-diamino-6-hydroxy-4-(5-phosphoribosylamino)-pyrimidine + formate + 2 phosphate + 3 H(+) [RHEA:23704]
  Cofactors: Zn(2+)
  Evidence for the pathway: by sequence model

Sub-pathway: riboflavin from 2-hydroxy-3-oxobutyl phosphate and 5-amino-6-(D-ribitylamino)uracil
Step 1 of 2: 6,7-dimethyl-8-ribityllumazine synthase, gene ribH (EcolC_3218), UniProt B1J034, EC 2.5.1.78
  (2S)-2-hydroxy-3-oxobutyl phosphate + 5-amino-6-(D-ribitylamino)uracil = 6,7-dimethyl-8-(1-D-ribityl)lumazine + phosphate + 2 H2O + H(+) [RHEA:26152]
  Function: Catalyzes the formation of 6,7-dimethyl-8-ribityllumazine by condensation of 5-amino-6-(D-ribitylamino)uracil with 3,4-dihydroxy-2-butanone 4-phosphate. This is the penultimate step in the biosynthesis of riboflavin.
  Evidence for the pathway: by sequence model
